Organism: Synechococcus sp. (strain ATCC 27144 / PCC 6301 / SAUG 1402/1) (Anacystis nidulans)

Sub-pathway: L-isoleucine from 2-oxobutanoate
Step 2 of 4: Ketol-acid reductoisomerase (NADP(+)), gene ilvC (syc0010_c), UniProt Q5N667, EC 1.1.1.86
  (2R)-2,3-dihydroxy-3-methylbutanoate + NADP(+) = (2S)-2-acetolactate + NADPH + H(+) [RHEA:22068]
  (2R,3R)-2,3-dihydroxy-3-methylpentanoate + NADP(+) = (S)-2-ethyl-2-hydroxy-3-oxobutanoate + NADPH + H(+) [RHEA:13493]
  Cofactors: Mg(2+)
  Evidence for the pathway: by sequence model
Step 3 of 4: Dihydroxy-acid dehydratase, gene ilvD (syc0898_c), UniProt Q5N3N2, EC 4.2.1.9
  (2R)-2,3-dihydroxy-3-methylbutanoate => 3-methyl-2-oxobutanoate + H2O [RHEA:24809]
  (2R,3R)-2,3-dihydroxy-3-methylpentanoate => (S)-3-methyl-2-oxopentanoate + H2O [RHEA:27694]
  Cofactors: [2Fe-2S] cluster, Mg(2+)
  Evidence for the pathway: by sequence model

Pathway: L-isoleucine biosynthesis (amino-acid biosynthesis) in Synechococcus sp. (strain ATCC 27144 / PCC 6301 / SAUG 1402/1) (Anacystis nidulans).
